Organism: Homo sapiens
Type: enzyme
EC: 2.6.1.52
General function: Involved in metabolic process
Specific function: Catalyzes the reversible conversion of 3-phosphohydroxypyruvate to phosphoserine and of 3-hydroxy-2-oxo-4-phosphonooxybutanoate to phosphohydroxythreonine (By similarity).
Domains: Aminotran_5 (PF00266)

Reactions
reaction R04173 (experimental data)
O-Phospho-4-hydroxy-L-threonine + Oxoglutaric acid = 2-Oxo-3-hydroxy-4-phosphobutanoic acid + Glutamic acid (experimental data; R05085)

Pathways
3-Phosphoglycerate dehydrogenase deficiency (SMP00721); Dihydropyrimidine Dehydrogenase Deficiency (DHPD) (SMP00179); Dimethylglycine Dehydrogenase Deficiency (SMP00484); Dimethylglycine Dehydrogenase Deficiency (SMP00242); Glycine, serine and threonine metabolism (map00260); Glycine, serine and threonine metabolism (map00260); Hyperglycinemia, non-ketotic (SMP00485); L-serine biosynthesis; Non Ketotic Hyperglycinemia (SMP00223); pyridoxine 5'-phosphate biosynthesis; Sarcosinemia (SMP00244); Vitamin B6 metabolism (map00750)

Associated metabolites
Pyridoxal 5'-phosphate; Zolpidem; Pyridoxine; 2-Oxo-3-hydroxy-4-phosphobutanoic acid; O-Phospho-4-hydroxy-L-threonine; Phosphohydroxypyruvic acid; Phosphoserine; L-Glutamic acid (PMID 17139284, 17016423, 10024454, 15103612); Oxoglutaric acid; DL-O-Phosphoserine; Famotidine; D-Erythrose

Gene Ontology
Biological process: L-serine biosynthetic process; pyridoxine biosynthetic process
Cellular component: cytosol
Function: catalytic activity; binding; cofactor binding; pyridoxal phosphate binding
Molecular function: pyridoxal phosphate binding; O-phospho-L-serine:2-oxoglutarate aminotransferase activity
Process: metabolic process; cellular metabolic process; cellular amino acid and derivative metabolic process; cellular amino acid metabolic process; serine family amino acid metabolic process; l-serine metabolic process; l-serine biosynthetic process

References
PMID 15489334, PMID 19608861, PMID 19413330, PMID 15164053, PMID 12633500, PMID 17436247

Protein: Phosphoserine aminotransferase (gene PSAT1, UniProt Q9Y617, HMDBP00851, locus 9q21.2); also called PSAT, Phosphohydroxythreonine aminotransferase